Reaction: S-Adenosyl-L-methionine + 2-Demethylmenaquinone <-> S-Adenosyl-L-homocysteine + Phylloquinol (SABIO-RK)